3-Hydroxyechinenone (cpd19170) in ModelSEED biochemistry

formula C40H54O2, charge 0, mass 566.0; SMILES CC1=C(/C=C/C(C)=C/C=C/C(C)=C/C=C/C=C(C)/C=C/C=C(C)/C=C/C2=C(C)C(=O)[C@@H](O)CC2(C)C)C(C)(C)CCC1; InChIKey DFNMSBYEEKBETA-JZLJSYQFSA-N

KEGG C15966

Formed in:
- NADH + O2 + H+ + Echinenone => H2O + NAD + 3-Hydroxyechinenone (rxn15689, EC 1.14.13.129)
- beta-Cryptoxanthin => 3-Hydroxyechinenone (rxn15690)
- Echinenone => 3-Hydroxyechinenone (rxn31724, EC 1.14.13.-)
Consumed in:
- 3-Hydroxyechinenone => Adonirubin (rxn15691)
- NADH + O2 + H+ + 3-Hydroxyechinenone => H2O + NAD + Adonixanthin (rxn15692, EC 1.14.13.129)
- 3-Hydroxyechinenone => Adonixanthin (rxn31725, EC 1.14.13.-)